EC 1.4.3.21, primary-amine oxidase (SABIO-RK enzyme)
Other names: primary-amine:oxygen oxidoreductase (deaminating); amine oxidase (ambiguous); amine oxidase (copper-containing); amine oxidase (pyridoxal containing) (incorrect); benzylamine oxidase (incorrect); CAO (ambiguous); copper amine oxidase (ambiguous); Cu-amine oxidase (ambiguous); Cu-containing amine oxidase (ambiguous); diamine oxidase (incorrect); diamino oxhydrase (incorrect); histamine deaminase (ambiguous); histamine oxidase (ambiguous); monoamine oxidase (ambiguous); plasma monoamine oxidase (ambiguous); polyamine oxidase (ambiguous); semicarbazide-sensitive amine oxidase (ambiguous); SSAO (ambiguous)
Class: Oxidoreductases > Acting on the CH-NH(2) group of donors > With oxygen as acceptor

Reactions measured:
- H2O + O2 + RCH2NH2 <-> NH3 + Aldehyde + H2O2
- H2O + O2 + Tyramine <-> NH3 + H2O2 + 4-Hydroxyphenylacetaldehyde
- H2O + O2 + 2-Phenylethylamine <-> NH3 + H2O2 + Phenylacetaldehyde
- H2O + O2 + Aminoacetone <-> NH3 + H2O2 + Methylglyoxal
- H2O + O2 + Dopamine <-> NH3 + H2O2 + 3,4-Dihydroxyphenylacetaldehyde
- H2O + O2 + N-Methylputrescine <-> NH3 + H2O2 + 4-Methylaminobutanal
- H2O + O2 + 4-Methoxyphenylethylamine <-> NH3 + H2O2 + 4-Methoxyphenylacetaldehyde
- H2O + O2 + N-Methylputrescine <-> NH3 + H2O2 + 4-Methylaminobutanal
- H2O + O2 + Putrescine <-> NH3 + H2O2 + 4-Aminobutanal
- H2O + O2 + 1,3-Diaminopropane <-> NH3 + H2O2 + 3-Aminopropanal
- H2O + O2 + N-Methyl-1,3-Diaminopropane <-> NH3 + H2O2 + 3-Methylaminopropion aldehyde
- H2O + O2 + Butylamine <-> NH3 + H2O2 + Butanal
- H2O + O2 + Cadaverine <-> NH3 + H2O2 + 5-Aminopentanal
- H2O + O2 + Benzylamine <-> NH3 + H2O2 + Benzaldehyde
- H2O + O2 + 4-(Aminomethyl)benzenesulfonamide <-> NH3 + H2O2 + 4-Formylbenzenesulfonamide
- H2O + O2 + Methylamine <-> NH3 + H2O2 + Formaldehyde
- H2O + O2 + 2-Phenylethylamine <-> NH3 + H2O2 + Phenylacetaldehyde
- H2O + O2 + Tyramine <-> NH3 + H2O2 + 4-Hydroxyphenylacetaldehyde
- H2O + O2 + Tryptamine <-> NH3 + H2O2 + Indole-3-acetaldehyde
- H2O + O2 + Benzylamine <-> NH3 + H2O2 + Benzaldehyde
- H2O + O2 + 2-Aminomethylpyridine <-> NH3 + H2O2 + Pyridine-2-aldehyde
- H2O + O2 + Tryptamine <-> NH3 + H2O2 + Indole-3-acetaldehyde
- O2 + N-Methylputrescine <-> NH3 + H2O2 + 1-Methylpyrrolinium
- H2O + O2 + Amine <-> NH3 + Aldehyde + H2O2
- H2O + O2 + Methylamine <-> NH3 + H2O2 + Formaldehyde